NGFR-NTF3 complex
Homo sapiens, CORUM

Synonyms: Neurotrophin-3-p75 complex
Functions: cell surface receptor protein tyrosine kinase signaling pathway; nervous system development; neurogenesis; generation of neurons
Purification: x-ray crystallography
Reference: PMID 18596692

Subunits (2):
- NGFR (nerve growth factor receptor): Tumor necrosis factor receptor superfamily member 16
- NTF3 (neurotrophin 3): Neurotrophin-3
